Relations of Homo sapiens TP53INP2 in Comparative Toxicogenomics Database, through Pathway Commons

TP53INP2 is affected by 17beta-estradiol [PMID 20106945, 22574217]; 2,3,7,8-tetrachlorodibenzodioxine [PMID 22298810]; 2-palmitoylglycerol [PMID 37199045]; Arsenic [PMID 27838757]; Delta(9)-tetrahydrocannabinol [PMID 29691375]; N(alpha)-methyl-L-tryptophan [PMID 31054353]; Rosiglitazone [PMID 25572481]; S-(1,2-dichlorovinyl)-L-cysteine [PMID 35811015]; Zinc deficiency [PMID 18593933]; aflatoxin B1 [PMID 20106945, 21632981, 21641981, 27153756]; aldehyde [PMID 25014914]; aristolochic acid A [PMID 33212167]; benzene [PMID 19162166]; benzo[a]pyrene [PMID 20106945, 21632981, 27901495, 32234424]; benzo[a]pyrene diol epoxide I [PMID 19150397]; cadmium atom [PMID 35301059]; calcitriol [PMID 21592394]; capsaicin [PMID 36044967]; cocaine [PMID 15009677]; coumestrol [PMID 19167446]; cyclosporin A [PMID 20106945, 25562108, 27989131]; dicrotophos [PMID 28302478]; ethyl methanesulfonate [PMID 23649840]; formaldehyde [PMID 23649840]; genistein [PMID 26865667].
TP53INP2 is affected by lipopolysaccharide [PMID 35811015]; methyl methanesulfonate [PMID 23649840]; nickel atom [PMID 25583101]; ozone [PMID 35430440]; paracetamol [PMID 21420995, 22230336, 33387578]; perfluorononanoic acid [PMID 32588087]; perfluorooctane-1-sulfonic acid [PMID 32588087, 36864359]; perfluorooctanoic acid [PMID 32588087]; resorcinol [PMID 22623647]; silicon dioxide [PMID 25895662]; sodium arsenite [PMID 28589171]; sunitinib [PMID 31533062]; temozolomide [PMID 31758290]; testosterone [PMID 21592394]; valproic acid [PMID 29154799].